Organism: Arabidopsis thaliana
Source: AraCyc 15.0

Reaction steps:
1. sucrose + H2O => β-D-fructofuranose + D-glucopyranose (EC 3.2.1.26, 3.2.1.48)
   enzyme: invertase, encoded by AT3G13790.1; evidence: experimental
   enzyme: neutral/alkaline invertase, encoded by CINV1 (AT1G35580.1); Km sucrose 99430 µM; located in cytosol, nucleus, membrane; evidence: computational, experimental, PMID 17220200, 19470642, 21441406
   enzyme: alkaline/neutral invertase, encoded by A/N-InvE (AT5G22510.1); Km sucrose 15500 µM; located in chloroplast; evidence: computational, experimental, PMID 20304912. Note: The Vmax value for recombinant INV-E acting on sucrose was calculated to be 40.1 +/- 2.5 mmol of product min^-1 mg^-1 of protein [PMID 20304912].
   enzyme: neutral invertase, encoded by A/N-InvA (AT1G56560.1); inhibited by tris; Km sucrose 17000 µM; located in mitochondrion; evidence: experimental, PMID 21441406. Note: As observed for other members of this protein family, tris has an inhibitory effect on the enzymatic activity of A/N-InvA [PMID 21441406].
   enzyme: neutral/alkaline invertase, encoded by CINV2 (AT4G09510.1); evidence: experimental, PMID 19470642
   enzyme: invertase, encoded by cwINV4 (AT2G36190.1); located in cell wall (sensu Viridiplantae); evidence: experimental, PMID 19861655
2. D-glucopyranose + ATP => D-glucopyranose 6-phosphate + ADP + H+ (EC 2.7.1.1, 2.7.1.2)
   enzyme: AT4G29130.1, encoded by HXK1 (AT4G29130.1); evidence: computational
   enzyme: hexokinase, encoded by HXK1 (AT4G29130.1); evidence: computational, experimental, PMID 10402427
   enzyme: hexokinase, encoded by HXK2 (AT2G19860.1); evidence: computational, experimental, PMID 9014361
   enzyme: hexokinase, encoded by HXK2 (AT2G19860.1); evidence: experimental, PMID 11851922
   enzyme: glucokinase//fructokinase, encoded by AT1G47840.1; evidence: experimental, PMID 18481082
   enzyme: AT2G19860.1, encoded by HXK2 (AT2G19860.1); evidence: computational
   enzyme: hexokinase, encoded by HXK1 (AT4G29130.1); Km α-D-glucopyranose 44 µM; evidence: computational, experimental, PMID 9014361, 10402427
   enzyme: glucokinase, encoded by AT4G37840.1, AT1G50460.1, AT3G20040.1; evidence: experimental, PMID 18481082
   enzyme: hexokinase, encoded by HXK1 (AT4G29130.1); evidence: computational, experimental, PMID 11851922, 10402427
   enzyme: hexokinase, encoded by HXK2 (AT2G19860.1); evidence: experimental, PMID 9014361
3. D-glucopyranose 6-phosphate <=> β-D-fructofuranose 6-phosphate (EC 5.3.1.9)
   enzyme: AT5G42740.1, encoded by AT5G42740.1
   enzyme: glucose-6-phosphate isomerase, encoded by PGI1 (AT4G24620.1); evidence: computational
   enzyme: phosphoglucose isomerase, encoded by PGI1 (AT4G24620.1); evidence: experimental, PMID 10806248
4. β-D-fructofuranose + ATP => H+ + β-D-fructofuranose 6-phosphate + ADP (EC 2.7.1.4)
   enzyme: hexokinase, encoded by HXK1 (AT4G29130.1); Km D-fructose 17000 µM; evidence: computational, experimental, PMID 10402427
   enzyme: fructokinase, encoded by AT3G54090.1, AT1G06030.1, AT1G50390.1, AT3G59480.1, AT1G69200.1, AT2G31390.1, AT4G10260.1, AT1G66430.1, AT1G06020.1, AT5G51830.1; evidence: computational
   enzyme: fructokinase, encoded by AT3G20040.1, AT4G37840.1, AT1G50460.1, AT1G47840.1; evidence: experimental, PMID 18481082
   follows step 1

Genes (24): ATBFRUCT1, CINV1, INV-E, A/N-InvA, CINV2, cwINV4, HXK1, HXK2, HXK3, HKL3, HKL1, ATHXK4, AT5G42740, PGI1, FLN1, AT1G06030, AT1G50390, AT3G59480, FLN2, AT2G31390, AT4G10260, AT1G66430, AT1G06020, AT5G51830

Pathway name: sucrose degradation III (sucrose invertase)

Identifier: PWY-621
Synonyms: sucrose mobilization
Pathway class: Sucrose Degradation
Part of: superpathway of sucrose and starch metabolism I (non-photosynthetic tissue)
Linked pathways: β-D-fructofuranose 6-phosphate -> GDP-mannose biosynthesis -> glycolysis IV (plant cytosol)
Evidence: author statement, experimental
References: PMID 8220487, 11525517

Summary:
General Information:

In plants, sucrose is cleaved by either invertase or sucrose synthase. Invertase activity is found in the cytoplasm, vacuole, and apoplast, whereas sucrose cleavage by sucrose synthase is only found in the cytoplasm. Hexoses derived from sucrose degradation are used to meet the energy and substrate requirements for plant growth or are used in the synthesis of fructans, starch, and cellulose. For a comprehensive review of the mobilization of sucrose, you can, among many other publications, refer to.
